Type: protein
Organism: Homo sapiens

Curated causal relations that act on it:
- CREBBP (Histone lysine acetyltransferase CREBBP) up-regulates the activity of [this protein] by binding.
  Evidence (PMID 10931853; Homo sapiens, thyroid gland): We and others have recently shown that CBP can constitutively bind to Pit-1 and synergistically activate transcription of promoters containing Pit-1 DNA-binding sites.
- PITX1 (Pituitary homeobox 1) up-regulates the activity of [this protein] by binding.
  Evidence (PMID 8755540; in vitro): A novel OTX-related homeodomain transcription factor has been identified on the basis of its ability to interact with the transactivation domain of the pituitary-specific POU domain protein, Pit-1. P-OTX is able to independently activate and to synergize with Pit-1 on pituitary-specific target gene promoters.
- LHX4 (LIM/homeobox protein Lhx4) increases the expression of [this protein] by transcriptional regulation.
  Evidence (PMID 15998782; Cricetulus griseus, CHO cell): We show that normal LHX4 binds to a human-specific element and subsequently activates transcription from the proximal upstream regulatory sequence of POUIF1, a gene encoding a POU homeodomain transcription factor known as the main regulator of GH expression.

Regulated entity: POU1F1
Identifier: P28069
Protein name: Pituitary-specific positive transcription factor 1